Pathway: 7,8-dihydroneopterin triphosphate biosynthesis
Organism: Rhodopirellula baltica (strain DSM 10527 / NCIMB 13988 / SH1)

Class: Cofactor biosynthesis

Sub-pathway: 7,8-dihydroneopterin triphosphate from GTP
Step 1 of 1: GTP cyclohydrolase 1, gene folE (RB11853), UniProt Q7UJJ7, EC 3.5.4.16
  GTP + H2O = 7,8-dihydroneopterin 3'-triphosphate + formate + H(+) [RHEA:17473]
  Evidence for the pathway: by sequence model
